Cofactor and Prosthetic Group Biosynthesis, Porphyrin and Chlorophyll Metabolism in Pseudomonas putida KT2440
Subsystem of iJN1463, a genome-scale metabolic model of Pseudomonas putida KT2440. It holds 38 reactions and 35 genes.

1. Aminopropanol dehydrogenase reversible (APPLDHr), EC 2.3.1.37, 1.1.1.75
   Aminoacetone + H+ + NADH ⇌ 1-Aminopropan-2-ol + NAD+  (cytosol)

2. Adenosylcobinamide-phosphate synthase (ADCPS1), EC 6.3.1.10
   Adenosyl-cobyric acid + 1-Aminopropan-2-ol + ATP → Adenosyl cobinamide + ADP + H+ + Phosphate  (cytosol)
   Genes: cobC [PP_1676] and cobD [PP_1675]

3. Cobinamide adenyltransferase (CBIAT), EC 2.5.1.17
   ATP + Cobinamide + H+ ⇌ Adenosyl cobinamide + Inorganic triphosphate  (cytosol)
   Genes: cobO [PP_1672]

4. Adenosyl cobinamide kinase (ADOCBIK), EC 2.7.1.156
   Adenosyl cobinamide + ATP → Adenosyl cobinamide phosphate + ADP + H+  (cytosol)
   Genes: cobP [PP_1678]

5. Adenosyl cobinamide phosphate guanyltransferase (ACBIPGT), EC 2.7.7.62
   Adenosyl cobinamide phosphate + GTP + H+ → Adenosine-GDP-cobinamide + Diphosphate  (cytosol)
   Genes: cobP [PP_1678]

6. Adenosylcobalamin 5'-phosphate synthase (ADOCBLS), EC 2.7.8.26
   Adenosine-GDP-cobinamide + N1-(alpha-D-ribosyl)-5,6-dimethylbenzimidazole → Adenosylcobalamin + GMP + H+  (cytosol)
   Genes: cobS [PP_1681]

7. Cob(I)alamin adenosyltransferase (CBLAT), EC 2.5.1.17
   ATP + Cob(I)alamin + H+ ⇌ Adenosylcobalamin + Inorganic triphosphate  (cytosol)
   Genes: cobO [PP_1672]

8. Glutamyl-tRNA reductase (GLUTRR), EC 1.2.1.70
   L-Glutamyl-tRNA(Glu) + H+ + NADPH → L-Glutamate 1-semialdehyde + NADP+ + TRNA (Glu)  (cytosol)
   Genes: hemA [PP_0732]

9. Glutamate-1-semialdehyde aminotransferase (G1SAT), EC 5.4.3.8
   L-Glutamate 1-semialdehyde ⇌ 5-Amino-4-oxopentanoate  (cytosol)
   Genes: hemL [PP_4784]

10. Porphobilinogen synthase (PPBNGS), EC 4.2.1.24
   2 5-Amino-4-oxopentanoate → 2 H2O + H+ + Porphobilinogen  (cytosol)
   Genes: hemBB [PP_3322] or hemB [PP_2913]

11. Hydroxymethylbilane synthase (HMBS), EC 2.5.1.61, 4.3.1.8
   H2O + 4 Porphobilinogen → Hydroxymethylbilane + 4 Ammonium  (cytosol)
   Genes: hemC [PP_0186]

12. Uroporphyrinogen-III synthase (UPP3S), EC 4.2.1.75
   Hydroxymethylbilane → H2O + Uroporphyrinogen III  (cytosol)
   Genes: hemD [PP_0187]

13. Uroporphyrinogen methyltransferase (UPP3MT), EC 2.1.1.107
   2 S-Adenosyl-L-methionine + Uroporphyrinogen III → 2 S-Adenosyl-L-homocysteine + Dihydrosirohydrochlorin + H+  (cytosol)
   Genes: cobA [PP_2090] or cysG [PP_3999] or PP_0188

14. Precorrin-2 C20-methyltransferase (PC20M), EC 2.1.1.130
   S-Adenosyl-L-methionine + Dihydrosirohydrochlorin → S-Adenosyl-L-homocysteine + H+ + Precorrin 3 A  (cytosol)
   Genes: cobI [PP_4827]

15. Precorrin 3A + Oxygen <=> Precorrin 3B (NAD) (R05217_nad)
   2 H+ + NADH + O2 + Precorrin 3 A → H2O + NAD+ + Precorrin 3B  (cytosol)
   Genes: cobG [PP_4829]

16. Precorrin-3B C17-methyltransferase (PC17M), EC 2.1.1.131
   S-Adenosyl-L-methionine + Precorrin 3B → S-Adenosyl-L-homocysteine + 3 H+ + Precorrin 4  (cytosol)
   Genes: cobJ [PP_4826]

17. Precorrin-4 C11-methyltransferase (PC11M), EC 2.1.1.133
   S-Adenosyl-L-methionine + Precorrin 4 → S-Adenosyl-L-homocysteine + H+ + Precorrin 5  (cytosol)
   Genes: cobM [PP_3410]

18. Precorrin 5 <=> Precorrin 6X (R05219), EC 2.1.1.152
   S-Adenosyl-L-methionine + H2O + Precorrin 5 → Acetate + S-Adenosyl-L-homocysteine + H+ + Precorrin 6A  (cytosol)
   Genes: PP_3763

19. Precorrin-6A reductase (PC6AR), EC 1.3.1.54
   H+ + NADPH + Precorrin 6A → NADP+ + Precorrin 6B  (cytosol)
   Genes: cobK [PP_4832]

20. Precorrin-6Y C5,15-methyltransferase (decarboxylating) (PC6YM), EC 2.1.1.132
   2 S-Adenosyl-L-methionine + Precorrin 6B → 2 S-Adenosyl-L-homocysteine + CO2 + 2 H+ + Precorrin 8  (cytosol)
   Genes: cobL [PP_4830]

21. Precorrin-8X methylmutase (PC8XM), EC 5.4.99.61
   H+ + Precorrin 8 → Hydrogenobyrinate  (cytosol)
   Genes: cobH [PP_4828]

22. Hydrogenobyrinic acid a c diamide synthase  glutamine hydrolysing (HYGBDIAS)
   2 ATP + 2 L-Glutamine + H2O + Hydrogenobyrinate → 2 ADP + 2 L-Glutamate + 2 H+ + Hydrogenobyrinate a,c diamide + Diphosphate  (cytosol)
   Genes: cobB [PP_1673]

23. Cobaltochelatase (COCHL), EC 6.6.1.2
   ATP + Co2+ + H2O + Hydrogenobyrinate a,c diamide → ADP + Cob(II)yrinate a,c diamide + 2 H+ + Phosphate  (cytosol)
   Genes: cobN [PP_3507]

24. Cob(II)yrinic acid a,c-diamide reductase (CYRDAR)
   2 Cob(II)yrinate a,c diamide + NADH → 2 Cob(I)yrinate a,c diamide + H+ + NAD+  (cytosol)
   Genes: bluB [PP_1674]

25. Cob(I)yrinic acid a,c-diamide adenosyltransferase (CYRDAAT), EC 2.5.1.17
   ATP + Cob(I)yrinate a,c diamide + H+ → Adenosyl cobyrinate diamide + Inorganic triphosphate  (cytosol)
   Genes: cobO [PP_1672]

26. Adenosylcobyric acid synthase (glutamine-hydrolysing) (ADCYRS), EC 6.3.5.10
   Adenosyl cobyrinate diamide + 4 ATP + 4 L-Glutamine + 4 H2O → Adenosyl-cobyric acid + 4 ADP + 4 L-Glutamate + 4 H+ + 4 Phosphate  (cytosol)
   Genes: cobQ [PP_1677]

27. Adenosylcobinamide-phosphate synthase (ADCPS2), EC 6.3.1.10
   Adenosyl-cobyric acid + D-1-Aminopropan-2-ol O-phosphate + ATP → Adenosyl cobinamide phosphate + ADP + H+ + Phosphate  (cytosol)
   Genes: cobC [PP_1676] and cobD [PP_1675]

28. Sirohydrochlorin dehydrogenase (NAD) (SHCHD2), EC 1.3.1.76
   Dihydrosirohydrochlorin + NAD+ → H+ + NADH + Sirohydrochlorin  (cytosol)
   Genes: cysG [PP_3999]

29. Sirohydrochlorin ferrochelatase (SHCHF), EC 4.99.1.4
   Fe2+ + Sirohydrochlorin → 3 H+ + Siroheme  (cytosol)
   Genes: cysG [PP_3999]

30. Uroporphyrinogen decarboxylase (uroporphyrinogen III) (UPPDC1), EC 4.1.1.37
   4 H+ + Uroporphyrinogen III → 4 CO2 + Coproporphyrinogen III  (cytosol)
   Genes: hemE [PP_5074]

31. Oxygen Independent coproporphyrinogen-III oxidase (CPPPGO2), EC 1.3.98.3, 1.3.99.22
   2 S-Adenosyl-L-methionine + Coproporphyrinogen III → 2 CO2 + 2 5'-Deoxyadenosine + 2 L-Methionine + Protoporphyrinogen IX  (cytosol)
   Genes: hemN [PP_4264]

32. Protoporphyrinogen oxidase (aerobic) (PPPGO), EC 1.3.3.4
   1.5 O2 + Protoporphyrinogen IX → 3 H2O + Protoporphyrin  (cytosol)
   Genes: PP_0189

33. Ferrochelatase (FCLT), EC 4.99.1.1
   Fe2+ + Protoporphyrin → 2 H+ + Protoheme  (cytosol)
   Genes: hemH [PP_0744]

34. Heme O synthase (HEMEOS), EC 2.5.1.-
   Farnesyl diphosphate + H2O + Protoheme → Heme O + Diphosphate  (cytosol)
   Genes: cyoE [PP_0816] or PP_0110

35. Coproporphyrinogen oxidase (O2 required) (CPPPGO), EC 1.3.3.3
   Coproporphyrinogen III + 2 H+ + O2 → 2 CO2 + 2 H2O + Protoporphyrinogen IX  (cytosol)
   Genes: hemF [PP_0073]

36. Cobalamin biosynthesis (BLUB)
   Reduced FMN + H2O + O2 → 5,6-Dimethylbenzimidazole + 1,2-Dioxopropanoic acid + D-Erythrose 4-phosphate + Urea  (cytosol)
   Genes: bluB [PP_1674]

37. Nicotinate-nucleotide dimethylbenzimidazole phosphoribosyltransferase (NNDMBRT), EC 2.4.2.21
   5,6-Dimethylbenzimidazole + Nicotinate D-ribonucleotide → N1-(5-Phospho-alpha-D-ribosyl)-5,6-dimethylbenzimidazole + H+ + Nicotinate  (cytosol)
   Genes: cobU [PP_1679]

38. Alpha-ribazole 5-phosphate phosphatase (RZ5PP), EC 3.1.3.73
   N1-(5-Phospho-alpha-D-ribosyl)-5,6-dimethylbenzimidazole + H2O → Phosphate + N1-(alpha-D-ribosyl)-5,6-dimethylbenzimidazole  (cytosol)
   Genes: PP_1680

Genes: cobO, hemN, bluB, hemH, hemL, hemA, cyoE, PP_0110, hemC, cobB, cobU, cobM, cobJ, cobI, cobK, cobL, cobH, hemBB, hemB, PP_0189, PP_3763, PP_1680, cysG, cobA, PP_0188, hemD, hemE, cobP, cobC, cobD, cobQ, cobS, cobG, cobN, hemF